tin protoporphyrin IX
Sus scrofa, Comparative Toxicogenomics Database, MeSH C032628

Tin protoporphyrin IX results in increased activity of protein:
- CASP3 (PMID 16371440)

Interactions in context:
- tin protoporphyrin IX inhibits the reaction [[cobaltiprotoporphyrin results in increased expression of HMOX1 protein] inhibits the reaction [Excitatory Amino Acid Agents results in increased activity of CASP3 protein]] (PMID 16371440)
- tin protoporphyrin IX inhibits the reaction [[HMOX1 protein results in increased metabolism of Heme] which results in increased abundance of Carbon Monoxide] (PMID 16751286)
